GDP-L-colitose biosynthesis

Source: MetaCyc pathway diagram

Identifier: PWY-5740

Processes:
1. GDP-α-D-mannose => H2O + GDP-4-dehydro-α-D-rhamnose
   catalysed by: RfbD; Gmd; CanM; GDP-mannose 4,6-dehydratase; Gmd (needs or is activated by Ca2+, NADP+, Mg2+) (inhibited by p-chloromercuriphenylsulfonate, GDP-L-fucose, GDP-α-D-glucose)
2. glu + GDP-4-dehydro-α-D-rhamnose => 2-oxoglutarate + 2-GDP-[(2S,3S,6R)-5-amino-6-methyl-3,6-dihydro-2H-pyran-3-ol] + H2O + H+
   catalysed by: ColD
3. H+ + 2-GDP-[(2S,3S,6R)-5-amino-6-methyl-3,6-dihydro-2H-pyran-3-ol] => 2-GDP-[(2S,3S,6R)-5-imino-6-methyloxan-3-ol]
4. H2O + 2-GDP-[(2S,3S,6R)-5-imino-6-methyloxan-3-ol] => GDP-4-dehydro-3,6-dideoxy-α-D-mannose + ammonium
5. GDP-β-L-colitose + NAD(P)+ => NAD(P)H + H+ + GDP-4-dehydro-3,6-dideoxy-α-D-mannose
   catalysed by: ColC
